# LANCL1
Organism: Homo sapiens

Complexes listed under this subunit:
1. LANCL1 x4 [PDB; PDB:8czk, PDB:8d0v, PDB:8czl, PDB:3e6u, PDB:3e73, PDB:8d19]